DNAJB13 (Homo sapiens): relations recorded in Comparative Toxicogenomics Database

DNAJB13 is affected by 4,4'-sulfonyldiphenol [PMID 30616060]; Aflatoxin B2 alpha [PMID 30157460]; Resveratrol [PMID 23557933]; aflatoxin B1 [PMID 27153756, 30157460]; benzo[a]pyrene [PMID 27901495, 30157460]; benzo[e]pyrene [PMID 30157460]; caffeine [PMID 35688186]; ivermectin [PMID 32959892]; methapyrilene [PMID 30157460]; nickel dichloride [PMID 21455298]; sulforaphane [PMID 30529165, 31838189]; urethane [PMID 28818685].